MNXR195607: (R)-5,6-dihydrothymine:NAD+ oxidoreductase

Reaction: NADH (MNXM10) + thymine (MNXM1369302) + H(+) (MNXM1) = (R)-5,6-Dihydrothymine (MNXM1372218) + NAD(+) (MNXM8)
Mass and charge balanced.
Compounds:
- NADH (MNXM10; chebi:57945), C21H27N7O14P2, charge -2, SMILES NC(=O)C1=CN([C@@H]2O[C@H](COP(=O)([O-])OP(=O)([O-])OC[C@H]3O[C@@H](N4C=NC5=C4N=CN=C5N)[C@H](O)[C@@H]3O)[C@@H](O)[C@H]2O)C=CC1
- thymine (MNXM1369302; chebi:17821), C5H6N2O2, charge 0, SMILES CC1=CNC(=O)NC1=O
- H(+) (MNXM1; mnx:PROTON), H, charge 1, SMILES [H+]
- (R)-5,6-Dihydrothymine (MNXM1372218; chebi:176874), C5H8N2O2, charge 0, SMILES C[C@@H]1CNC(=O)NC1=O
- NAD(+) (MNXM8; chebi:57540), C21H26N7O14P2, charge -1, SMILES NC(=O)C1=CC=C[N+]([C@@H]2O[C@H](COP(=O)([O-])OP(=O)([O-])OC[C@H]3O[C@@H](N4C=NC5=C4N=CN=C5N)[C@H](O)[C@@H]3O)[C@@H](O)[C@H]2O)=C1
EC numbers: 1.3.1.1 (dihydrouracil dehydrogenase (NAD(+)))

The same reaction in each source database:
- KEGG R11026 ((R)-5,6-dihydrothymine:NAD+ oxidoreductase): (R)-5,6-Dihydrothymine + NAD+ <=> Thymine + NADH + H+
